N-methyladenosine
Homo sapiens, Comparative Toxicogenomics Database, MeSH C010223

Interactions in context:
- [FTO results in decreased abundance of N-methyladenosine] which results in decreased methylation of SETD2 mRNA alternative form (PMID 36260529)
- [METTL3 protein affects the abundance of N-methyladenosine] which affects the expression of IGFBP4 protein (PMID 35971034)
- [METTL3 protein affects the abundance of N-methyladenosine] which affects the methylation of IGFBP4 mRNA (PMID 35971034)
- [[METTL3 protein affects the abundance of N-methyladenosine] which affects the methylation of IGFBP4 mRNA] which affects the expression of IGFBP4 protein (PMID 35971034, 35971034)
- METTL3 protein affects the abundance of N-methyladenosine (PMID 35971034)
- [METTL3 protein affects the abundance of N-methyladenosine] which affects the expression of PAPPA protein (PMID 35971034)
- [METTL3 protein affects the abundance of N-methyladenosine] which affects the methylation of PAPPA mRNA (PMID 35971034)
- [[METTL3 protein affects the abundance of N-methyladenosine] which affects the methylation of PAPPA mRNA] which affects the expression of PAPPA protein (PMID 35971034)
- [METTL3 results in increased abundance of N-methyladenosine] which results in increased methylation of SETD2 mRNA alternative form (PMID 36260529)
- [MIR145 mRNA results in decreased expression of YTHDF2 protein] which results in increased abundance of N-methyladenosine (PMID 28104805)
- MIR145 mRNA results in increased abundance of N-methyladenosine (PMID 28104805)
- YTHDF2 protein inhibits the reaction [MIR145 mRNA results in increased abundance of N-methyladenosine] (PMID 28104805)
- YTHDF2 protein binds to N-methyladenosine (PMID 34213887)

Effects on cell and tissue processes:
- FTO protein affects the reaction [[sodium arsenite affects adenosine metabolic process] which results in increased abundance of N-methyladenosine], in HaCaT Cells (PMID 36444808)
- METTL3 protein affects the reaction [[sodium arsenite affects adenosine metabolic process] which results in increased abundance of N-methyladenosine], in HaCaT Cells (PMID 36444808)
- [sodium arsenite affects adenosine metabolic process] which results in increased abundance of N-methyladenosine, in HaCaT Cells (PMID 36444808)
- [[[4-(N-methyl-N-nitrosamino)-1-(3-pyridyl)-1-butanone results in decreased cell-abiotic substrate adhesion] which results in increased cell-cell adhesion] which affects RNA modification] which results in decreased abundance of N-methyladenosine, in Bronchi, Epithelial Cells, Cell Line (PMID 34974052)
- IGF2BP1 protein affects the reaction [[[[4-(N-methyl-N-nitrosamino)-1-(3-pyridyl)-1-butanone results in decreased cell-abiotic substrate adhesion] which results in increased cell-cell adhesion] which affects RNA modification] which results in decreased abundance of N-methyladenosine], in Bronchi, Epithelial Cells, Cell Line (PMID 34974052)
- [Arsenic results in increased mRNA methylation] which results in increased abundance of N-methyladenosine, in Bronchi, Epithelial Cells, Cell Line, Transformed (PMID 38723480)
- [Arsenic Trioxide results in increased mRNA methylation] which results in increased abundance of N-methyladenosine, in Hepatocytes, Cell Line (PMID 35226250)
- AS3MT mRNA promotes the reaction [[Arsenic Trioxide results in increased mRNA methylation] which results in increased abundance of N-methyladenosine], in Hepatocytes, Cell Line (PMID 35226250)
- [[cadmium sulfate results in increased abundance of Cadmium] which results in decreased mRNA methylation] which results in decreased abundance of N-methyladenosine, in Bronchi, Epithelial Cells, Cell Line, Transformed (PMID 39725363)
- entacapone inhibits the reaction [[[cadmium sulfate results in increased abundance of Cadmium] which results in decreased mRNA methylation] which results in decreased abundance of N-methyladenosine], in Bronchi, Epithelial Cells, Cell Line, Transformed (PMID 39725363)
- [FTO results in decreased mRNA methylation] which results in decreased abundance of N-methyladenosine, in Trophoblasts, Cell Line, Transformed (PMID 36260529)
- METTL3 protein affects the reaction [[Tobacco Smoke Pollution results in increased mRNA methylation] which results in increased abundance of N-methyladenosine], in Bronchi, Epithelial Cells, Cell Line, Transformed (PMID 33660100)
- [METTL3 results in increased mRNA methylation] which results in increased abundance of N-methyladenosine, in Trophoblasts, Cell Line, Transformed (PMID 36260529)
- [Tobacco Smoke Pollution results in increased mRNA methylation] which results in increased abundance of N-methyladenosine, in Bronchi, Epithelial Cells, Cell Line, Transformed (PMID 33660100)
- METTL3 protein promotes the reaction [N-methyladenosine results in increased negative regulation of apoptotic process], in Plasma Cells, Cell Line, Tumor (PMID 35038059)
- N-methyladenosine results in increased negative regulation of apoptotic process, in Plasma Cells, Cell Line, Tumor (PMID 35038059)
- [[[afimoxifene results in increased negative regulation of cellular response to drug] which results in decreased susceptibility to afimoxifene] which results in increased expression of ATF3 5' UTR modified form] which results in decreased abundance of N-methyladenosine, in MCF-7 Cells (PMID 34213887)
- METTL3 protein promotes the reaction [N-methyladenosine results in increased positive regulation of cell population proliferation], in Plasma Cells, Cell Line, Tumor (PMID 35038059)
- N-methyladenosine results in increased positive regulation of cell population proliferation, in Plasma Cells, Cell Line, Tumor (PMID 35038059)
- [shuanghuang shengbai affects purine nucleoside metabolic process] which affects the abundance of N-methyladenosine, in Lung, Cell Line, Tumor, Serum (PMID 36933457)
- Acetylcysteine inhibits the reaction [[sodium arsenite affects RNA methylation] which results in increased abundance of N-methyladenosine], in HaCaT Cells (PMID 31004932)
- [bisphenol A results in decreased RNA methylation] which results in decreased abundance of N-methyladenosine, in A549 Cells (PMID 31146095)
- [bisphenol A results in decreased RNA methylation] which results in decreased abundance of N-methyladenosine, in Granulosa Cells, Cell Line, Tumor (PMID 38354435)
- [Cadmium results in increased RNA methylation] which results in increased abundance of N-methyladenosine, in HCT116 Cells (PMID 34488496)
- [Cadmium results in increased RNA methylation] which results in increased abundance of N-methyladenosine, in Colon, Cell Line, Tumor (PMID 34488496)
- [fumonisin B1 results in increased RNA methylation] which results in increased abundance of N-methyladenosine, in Hep G2 Cells (PMID 33496827)
- [[fumonisin B1 results in increased RNA methylation] which results in increased abundance of N-methyladenosine] which results in increased methylation of KEAP1 mRNA, in Hep G2 Cells (PMID 33496827)
- [[fumonisin B1 results in increased RNA methylation] which results in increased abundance of N-methyladenosine] which results in increased methylation of NFE2L2 mRNA, in Hep G2 Cells (PMID 33496827)
- METTL3 protein promotes the reaction [N-methyladenosine results in increased RNA methylation], in Plasma Cells, Cell Line, Tumor (PMID 35038059)
- METTL3 protein promotes the reaction [[N-methyladenosine results in increased RNA methylation] which results in increased methylation of and results in increased cleavage of MIR27A mRNA], in Plasma Cells, Cell Line, Tumor (PMID 35038059)
- METTL3 protein promotes the reaction [[N-methyladenosine results in increased RNA methylation] which results in increased methylation of and results in increased stability of YY1 mRNA], in Plasma Cells, Cell Line, Tumor (PMID 35038059)
- [Nanotubes, Carbon affects RNA methylation] which results in decreased abundance of N-methyladenosine, in Respiratory Mucosa, Cell Line (PMID 30990028)
- N-methyladenosine results in increased RNA methylation, in Plasma Cells, Cell Line, Tumor (PMID 35038059)
- [N-methyladenosine results in increased RNA methylation] which results in increased methylation of and results in increased cleavage of MIR27A mRNA, in Plasma Cells, Cell Line, Tumor (PMID 35038059)
- [N-methyladenosine results in increased RNA methylation] which results in increased methylation of and results in increased stability of YY1 mRNA, in Plasma Cells, Cell Line, Tumor (PMID 35038059)
- [Particulate Matter results in decreased RNA methylation] which results in decreased abundance of N-methyladenosine, in A549 Cells (PMID 31146095)
- Resveratrol inhibits the reaction [[Cadmium results in increased RNA methylation] which results in increased abundance of N-methyladenosine], in HCT116 Cells (PMID 34488496)
- Resveratrol inhibits the reaction [[Cadmium results in increased RNA methylation] which results in increased abundance of N-methyladenosine], in Colon, Cell Line, Tumor (PMID 34488496)
- [sodium arsenite affects RNA methylation] which results in increased abundance of N-methyladenosine, in HaCaT Cells (PMID 31004932)
- [sodium arsenite results in decreased RNA methylation] which results in decreased abundance of N-methyladenosine, in A549 Cells (PMID 31146095)
- [vinclozolin results in decreased RNA methylation] which results in decreased abundance of N-methyladenosine, in A549 Cells (PMID 31146095)
